Organism: Staphylococcus aureus (strain Mu3 / ATCC 700698)

Sub-pathway: S-methyl-5-thio-alpha-D-ribose 1-phosphate from S-methyl-5'-thioadenosine (hydrolase route)
Step 1 of 2: 5'-methylthioadenosine/S-adenosylhomocysteine nucleosidase, gene mtnN (SAHV_1586), UniProt A7X306, EC 3.2.2.9
  S-adenosyl-L-homocysteine + H2O = S-(5-deoxy-D-ribos-5-yl)-L-homocysteine + adenine [RHEA:17805]
  S-methyl-5'-thioadenosine + H2O = 5-(methylsulfanyl)-D-ribose + adenine [RHEA:13617]
  5'-deoxyadenosine + H2O => 5-deoxy-D-ribose + adenine [RHEA:29859]
  Evidence for the pathway: by sequence model

Pathway: L-methionine biosynthesis via salvage pathway (amino-acid biosynthesis) in Staphylococcus aureus (strain Mu3 / ATCC 700698).
